SMYD2: pathway-derived functional interactions
Reactome functional interaction network. Organism: Homo sapiens.

- SMYD2 acts on and is inhibited (-) by [activation, catalysis, inhibition] TP53.
- SMYD2 is acted on by [expression control] E2F1, TCF7L2.